MNXR129664: fructose-bisphosphatase

Reaction: beta-D-fructose 1,6-bisphosphate (MNXM1364229) + H2O (WATER) = keto-D-fructose 6-phosphate (MNXM89629) + phosphate (MNXM9)
Mass and charge balanced.
EC numbers: 3.1.3; 3.1.3.11 (fructose-bisphosphatase); 3.1.3.29 (N-acylneuraminate-9-phosphatase); 3.1.3.37 (sedoheptulose-bisphosphatase); 3.1.3.7 (3'(2'),5'-bisphosphate nucleotidase)

The same reaction in each source database:
- SABIO-RK 10378: H2O + Fructose 1,6-bisphosphate = Phosphate + Fructose 6-phosphate
- SABIO-RK 1117: H2O + D-Fructose 1,6-bisphosphate = Phosphate + D-Fructose 6-phosphate
- VMH FBP: Water + D-Fructose 1,6-bisphosphate => hydrogenphosphate + D-Fructose 6-phosphate
